Organism: Homo sapiens

Complexes listed under this subunit:
[this subunit] x3 [PDB; PDB:5w0m, PDB:5w0o, PDB:5w0b, PDB:5w0n]

Subunit: TUT7